MNXR112916: L-saccharopine:oxygen oxidoreductase (L-glutamate forming)

Reaction: (S)-2-amino-6-oxohexanoate (MNXM1364547) + H2O2 (MNXM732620) + L-glutamate (MNXM741173) = L-saccharopine (MNXM735171) + O2 (MNXM735438) + H2O (WATER)
Mass and charge balanced.
Compounds:
- (S)-2-amino-6-oxohexanoate (MNXM1364547; chebi:58321), C6H11NO3, charge 0, SMILES [NH3+][C@@H](CCCC=O)C(=O)[O-]
- H2O2 (MNXM732620; chebi:16240), H2O2, charge 0, SMILES [H]OO[H]
- L-glutamate (MNXM741173; chebi:29985), C5H8NO4, charge -1, SMILES [NH3+][C@@H](CCC(=O)[O-])C(=O)[O-]
- L-saccharopine (MNXM735171; chebi:57951), C11H19N2O6, charge -1, SMILES [NH3+][C@@H](CCCC[NH2+][C@@H](CCC(=O)[O-])C(=O)[O-])C(=O)[O-]
- O2 (MNXM735438; chebi:15379), O2, charge 0, SMILES O=O
- H2O (WATER; mnx:WATER), H2O, charge 0, SMILES [H]O[H]
EC numbers: 1.5.3.18 (L-saccharopine oxidase)

The same reaction in each source database:
- KEGG R09495 (L-saccharopine:oxygen oxidoreductase (L-glutamate forming)): N6-(L-1,3-Dicarboxypropyl)-L-lysine + H2O + Oxygen <=> L-2-Aminoadipate 6-semialdehyde + L-Glutamate + Hydrogen peroxide
- MetaCyc RXN-10744: L-saccharopine + dioxygen + H2O => (S)-2-amino-6-oxohexanoate + L-glutamate + hydrogen peroxide
- Rhea 28210: L-saccharopine + O2 + H2O = (S)-2-amino-6-oxohexanoate + L-glutamate + H2O2
- ModelSEED rxn16337 (L-saccharopine:oxygen oxidoreductase (L-glutamate forming); FAP2; L-saccharopine oxidase; R09495): H2O + O2 + Saccharopine = L-Glutamate + H2O2 + Allysine
